Pathway: phosphatidylethanolamine biosynthesis
Organism: Shigella flexneri

Class: Phospholipid metabolism

Sub-pathway: phosphatidylethanolamine from CDP-diacylglycerol
Step 2 of 2: Phosphatidylserine decarboxylase proenzyme, gene psd (SF4318), UniProt P0A8K4, EC 4.1.1.65
  a 1,2-diacyl-sn-glycero-3-phospho-L-serine + H(+) = a 1,2-diacyl-sn-glycero-3-phosphoethanolamine + CO2 [RHEA:20828]
  Cofactors: pyruvate
  Location: Cell membrane; Peripheral membrane protein
  Evidence for the pathway: by sequence model
